Curated chemical-gene interactions, Comparative Toxicogenomics Database
Organism: Homo sapiens

The compound results in increased secretion of protein:
- IFNG, IL1A, IL2, TNF (PMID 7498364)

The compound results in increased expression of protein:
- FGF7 (PMID 14656992)

Interactions in context:
- 2-(2-amino-3-methoxyphenyl)-4H-1-benzopyran-4-one inhibits the reaction [the compound results in increased expression of FGF7 protein] (PMID 14656992)
- 2-(2-oxo-2-((3,7,11-trimethyl-2,6,10-dodecatrienyl)oxy)aminoethyl)phosphonic acid, (2,2-dimethyl-1-oxopropoxy)methyl ester sodium inhibits the reaction [the compound results in increased expression of FGF7 protein] (PMID 14656992)
- geldanamycin inhibits the reaction [the compound results in increased expression of FGF7 protein] (PMID 14656992)

Compound: ammonium trichloro(dioxoethylene-O,O'-)tellurate (MeSH C054105)
